tRNA(Met) (Saccharomyces cerevisiae): relations recorded in KEGG
These relations were computed from reaction records, so a cited paper may support only one of the underlying steps.

tRNA(Met) is used to produce Sem-tRNA(Met).
tRNA(Met) reacts with L-selenomethionine.